Candidate Homo sapiens genes, from OCR of the figure and alias matching: PC, PCSK7, RPL18

Caption: The major biosynthetic pathways of plant C18 unsaturated fatty acids (UFAs) (based on ; ). After 18:1 is synthesized de novo in plastids, the generation of 18:2 and 18:3 is coupled to that of membrane glycerolipids, which is conducted in two pathways: the ‘prokaryotic pathway’ in plastids, and the ‘eukaryotic pathway’ in the endoplasmic reticulum (ER), as marked in green and yellow, respectively. To illustrate the acyl editing way of 18:1 incorporation (distinguished from the de novo way with darker color), PC(18:2, 18:2) is used as an example substrate. Nascent FAs are largely channeled to the acyl editing way, whereas those exchanged instead enter the de novo way of eukaryotic glycolipid synthesis. The three C18 UFAs and the corresponding fatty acid desaturases (FADs) and reactions are shown in different colors. The dotted arrows denote that trafficking between the plastid and the ER is involved. Prokaryotic glycolipid synthesis is only present in ‘16:3 plants’ characterized by MGDG(18:3, 16:3), as indicated by shading. PA and PG of likely ER origin are not shown. SSI2, SUPPRESSOR OF SA INSENSITIVE 2; t16:1, trans-16:1; 18:X, C18 FAs; G3P, glycerol-3-phosphate; PA, phosphatidic acid; DAG, diacylglycerol; PG, phosphatidylglycerol; MGDG, monogalactosyldiacylglycerol; DGDG, digalactosyldiacylglycerol; SQDG, sulfoquinovosyldiacylglycerol; PC, phosphatidylcholine; LPC, lysoPC.
Paper: Plant Unsaturated Fatty Acids: Biosynthesis and Regulation. Mei He, et al. Front Plant Sci. 2020;11:390. PMC7212373, F1
Pathway figure: Major biosynthetic pathways of plant C18 unsaturated fatty acids (UFAs) (based on ; )
